Tetrahydrofolate interconversion in Granulibacter bethesdensis (strain ATCC BAA-1260 / CGDNIH1)

Class: One-carbon metabolism

Member: Formate--tetrahydrofolate ligase, gene fhs (GbCGDNIH1_0047), UniProt Q0BW57, EC 6.3.4.3
  (6S)-5,6,7,8-tetrahydrofolate + formate + ATP = (6R)-10-formyltetrahydrofolate + ADP + phosphate [RHEA:20221]
  Evidence for the pathway: by sequence model
Member: Serine hydroxymethyltransferase, gene glyA (GbCGDNIH1_1008), UniProt Q0BTE6, EC 2.1.2.1
  (6R)-5,10-methylene-5,6,7,8-tetrahydrofolate + glycine + H2O = (6S)-5,6,7,8-tetrahydrofolate + L-serine [RHEA:15481]
  Cofactors: pyridoxal 5'-phosphate
  Location: Cytoplasm
  Function: Catalyzes the reversible interconversion of serine and glycine with tetrahydrofolate (THF) serving as the one-carbon carrier. This reaction serves as the major source of one-carbon groups required for the biosynthesis of purines, thymidylate, methionine, and other important biomolecules. Also exhibits THF-independent aldolase activity toward beta-hydroxyamino acids, producing glycine and aldehydes, via a retro-aldol mechanism.
  Evidence for the pathway: by sequence model
